An enzyme

This enzyme is Deleted entry.
EC 4.2.1.86
Class: Lyases > Carbon-oxygen lyases > Hydro-lyases

Comment:
Deleted entry: 16-dehydroprogesterone hydratase (reaction is identical to that of EC 4.2.1.98, 16alpha-hydroxyprogesterone dehydratase)

History:
EC 4.2.1.86 created 1989, deleted 2004
